SynGO synapse annotation of Ten-m
Organism: Drosophila melanogaster
Type: Gene Ontology causal activity model
Rationale: Fig.3e,f shows that Teneurin-m loss results in postsynaptic spectrin disorganization at Drosophila neuromuscular junctions. In agreement with a postsynaptic role, Fig.1 shows that Teneurin-m is predominantly postsynaptically localized at Drosophila neuromuscular junctions. Loss of Teneurin-m in addition reduces the apposition of active zones and neurotransmitter clusters as show in Fig. 2.. Experimental description: "Details of Drosophila stocks can be found in Methods."
Gene products: Ten-m

Annotated activities:
1. activity of Ten-m [PMID 22426000]
   part of: postsynaptic spectrin-associated cytoskeleton organization [PMID 22426000]